Leucine Biosynthesis

Organism: Pseudomonas aeruginosa PAO1
Source: PAMDB

Proteins:
3-isopropylmalate dehydratase large subunit (leuC, PA3121); 3-isopropylmalate dehydratase small subunit (leuD, PA3120)

Metabolites:
Coenzyme A; NADH; Carbon dioxide; Oxoglutaric acid; Water; 2-Isopropylmalic acid; 3-Methyl-2-oxovaleric acid; Hydrogen Ion; L-Leucine; Ketoleucine; NAD; 2-Isopropyl-3-oxosuccinate; 3-Isopropylmalate; Isopropylmaleate; Acetyl-CoA; L-Glutamic acid